A human disease entry

Genes:
(Fabry) GLA (galactosidase alpha)
(GM1G) GLB1 (galactosidase beta 1)
(GM2G1) HEXA (hexosaminidase subunit alpha)
(GM2G2) HEXB (hexosaminidase subunit beta)
(GD) GBA (glucosylceramidase beta 1)
(MLD) ARSA (arylsulfatase A)
(KRB) GALC (galactosylceramidase)
(NPD) SMPD1 (sphingomyelin phosphodiesterase 1)
(FRBRL) ASAH1 (N-acylsphingosine amidohydrolase 1)
(MSD) SUMF1 (sulfatase modifying factor 1)
(GD/MLD/KRB) PSAP (prosaposin)

Pathways:
Sphingolipid metabolism (hsa00600)
Lysosome (hsa04142)

Networks:
Sphingolipid degradation (nt06014)

This disease is Sphingolipidosis.
KEGG disease H00423
Category: Inherited metabolic disorder, Lysosomal disease

The sphingolipidoses are a group of monogenic inherited diseases caused by defects in the system of lysosomal sphingolipid degradation, with subsequent accumulation of non-degradable storage material in one or more organs.

Parent group:
Lysosomal storage disease

Subgroups:
Gangliosidosis (GM1G/GM2G)
Fabry disease
Gaucher disease (GD)
Metachromatic leukodystrophy (MLD)
Krabbe disease (KRB)
Defects in the degradation of sphingomyelin (NPD/FRBRL)
Multiple sulfatase deficiency (MSD)

Classification:
Human diseases in ICD-11 classification > 05 Endocrine, nutritional or metabolic diseases > Metabolic disorders > Inborn errors of metabolism > 5C56  Lysosomal diseases
Pathway-based classification of diseases > Lipid/glycolipid metabolism > nt06014  Sphingolipid degradation

Cross-references:
ICD-11: 5C56.0
MeSH: D013106

References:
Heese BA. Current strategies in the management of lysosomal storage diseases. Semin Pediatr Neurol 15:119-26 (2008) doi:10.1016/j.spen.2008.05.005
Eckhardt M. The role and metabolism of sulfatide in the nervous system. Mol Neurobiol 37:93-103 (2008) doi:10.1007/s12035-008-8022-3
Kolter T and Sandhoff K. Sphingolipid metabolism diseases. Biochim Biophys Acta 1758:2057-79 (2006) doi:10.1016/j.bbamem.2006.05.027
Sevin C et al. Enzyme, cell and gene-based therapies for metachromatic leukodystrophy. J Inherit Metab Dis 30:175-83 (2007) PMID:17347913 [MLD]
Kuchar L et al. Prosaposin deficiency and saposin B deficiency (activator-deficient metachromatic leukodystrophy): report on two patients detected by analysis of urinary sphingolipids and carrying novel PSAP gene mutations. Am J Med Genet A 149A:613-21 (2009) PMID:19267410 [MLD variant]
Wenger DA et al. Krabbe disease: genetic aspects and progress toward therapy. Mol Genet Metab 70:1-9 (2000) PMID:10833326 [KRB]
Schlotawa L et al. Molecular analysis of SUMF1 mutations: stability and residual activity of mutant formylglycine-generating enzyme determine disease severity in multiple sulfatase deficiency. Hum Mutat 29:205 (2008) PMID:18157819 [MSD]
